superpathway of S-adenosyl-L-methionine biosynthesis

Organism: Escherichia coli K-12 MG1655
Source: EcoCyc 27.1

Reaction steps:
[L-homoserine biosynthesis]
1. L-aspartate + ATP => L-aspartyl-4-phosphate + ADP (EC 2.7.2.4; ASPARTATEKIN-RXN)
   enzyme: aspartate kinase, encoded by thrA (b0002); activated by L-homoserine; inhibited by L-threonine (competitive), L-lysine; Km L-aspartyl-4-phosphate 17 µM, ADP 250 µM, ATP 980 µM, L-aspartate 970 µM; evidence: experimental, PMID 11368768
   enzyme: aspartate kinase, encoded by lysC (b4024); inhibited by L-lysine (allosteric), S-(2-aminoethyl)-L-cysteine, L-leucine; Km L-aspartate 510 µM, L-aspartate 600 µM, L-aspartyl-4-phosphate 17 µM, ADP 250 µM, ATP 220 µM, L-aspartate 320 µM; kcat L-aspartate 98 /s; evidence: experimental, PMID 11368768, 14623187, 6249791. Note: The Ki for L-lysine is 0.391 mM [PMID 11368768]. A variety of other inhibitors and alternative substrates have been reported [PMID 8914836].
   enzyme: aspartate kinase, encoded by metL (b3940); evidence: experimental, PMID 4889171
2. H+ + NADPH + L-aspartyl-4-phosphate <=> NADP+ + phosphate + L-aspartate-semialdehyde (EC 1.2.1.11; ASPARTATE-SEMIALDEHYDE-DEHYDROGENASE-RXN)
   enzyme: aspartate-semialdehyde dehydrogenase, encoded by asd (b3433); inhibited by K+, Na+, borate, L-cystine, tris, L-2-amino-4-oxo-5-chloropentanoate (competitive), N-ethylmaleimide (noncompetitive), glutathione, iodoacetate (noncompetitive), ammonium, p-hydroxymercuribenzoate (noncompetitive), 5,5'-dithio-bis-2-nitrobenzoate; Km phosphate 2900 µM, NADPH 29 µM, L-aspartyl-4-phosphate 22 µM, L-aspartate-semialdehyde 110 µM, phosphate 10000 µM, NADP+ 144 µM; evidence: experimental, PMID 14726201. Note: L-2-amino-4-oxo-5-chloropentanoic acid is an irreversible competitive inhibitor that binds the active-site cysteine [PMID 6102911]. Glutathione is an inhibitor in its oxidized state [PMID 14726201].
3. NAD(P)H + L-aspartate-semialdehyde + H+ => NAD(P)+ + L-homoserine (EC 1.1.1.3; HOMOSERDEHYDROG-RXN)
   enzyme: homoserine dehydrogenase, encoded by metL (b3940); evidence: experimental, PMID 4889171
   enzyme: homoserine dehydrogenase, encoded by thrA (b0002); activated by ATP, K+, L-threonine (allosteric); inhibited by L-2-amino-4-oxo-5-chloropentanoate, L-threonine; Km L-aspartate-semialdehyde 240 µM, NAD(P)H 37 µM, NAD(P)+ 67 µM, L-homoserine 3390 µM; evidence: experimental, PMID 11368768. Note: The Ki for threonine is 97 µM [PMID 11368768].
[L-methionine biosynthesis I]
4. L-homoserine + succinyl-CoA => O-succinyl-L-homoserine + coenzyme A (EC 2.3.1.46; HOMSUCTRAN-RXN)
   enzyme: homoserine O-succinyltransferase, encoded by metA (b4013); inhibited by iodoacetamide, S-adenosyl-L-methionine (allosteric), L-methionine (allosteric), diethylpyrocarbonate, α-methylmethionine; Km coenzyme A 640 µM, L-homoserine 720 µM, L-homoserine 1600 µM, O-succinyl-L-homoserine 3500 µM, succinyl-CoA 170 µM, succinyl-CoA 280 µM, L-homoserine 380 µM; kcat O-succinyl-L-homoserine 5.23 /s, succinyl-CoA 24 /s, succinyl-CoA 25.7 /s; evidence: experimental, PMID 10572016. Note: The enzyme employs a ping-pong mechanism in which the succinyl group of succinyl-CoA is first transferred to the enzyme, forming a succinyl-enzyme intermediate, and then transferred to homoserine to form the product O-succinylhomoserine. The equilibrium constant for the reaction strongly favored production of O-succinylhomoserine from succinyl-CoA [PMID 10572016].
5. L-cysteine + O-succinyl-L-homoserine <=> H+ + succinate + L-cystathionine (EC 2.5.1.48; O-SUCCHOMOSERLYASE-RXN)
   enzyme: O-succinylhomoserine(thiol)-lyase, encoded by metB (b3939); cofactors: pyridoxal 5'-phosphate; Km L-cysteine 50 µM, O-succinyl-L-homoserine 1000 µM; evidence: experimental, PMID 2405903, 14503880. Note: In this γ-replacement reaction the succinyl group of O-succinyl-L-homoserine is displaced by the thiol of L-cysteine to produce L-cystathionine [PMID 14503880]. There was no product inhibition with either L-cystathionine or succinate [PMID 2405903].
6. L-cystathionine + H2O => ammonium + pyruvate + L-homocysteine (EC 4.4.1.13; CYSTATHIONINE-BETA-LYASE-RXN)
   enzyme: cystathionine β-lyase, encoded by malY (b1622); cofactors: pyridoxal 5'-phosphate; Km L-cystine 1700 µM; evidence: experimental, PMID 7665481
   enzyme: cystathionine β-lyase, encoded by metC (b3008); cofactors: pyridoxal 5'-phosphate; inhibited by aminoethoxyvinylglycine (competitive), L-cysteine (competitive), trifluoroalanine (irreversible), trifluoroalanine; Km L-cystathionine 390 µM, O-acetyl-L-serine 2180 µM, L-cystathionine 230 µM, L-cystathionine 116 µM, L-cystathionine 40 µM, L-cystathionine 180 µM; kcat L-cystathionine 90 /s, O-acetyl-L-serine 0.28 /s, L-cystathionine 35 /s, L-cystathionine 54.5 /s, L-cystathionine 34.1 /s; evidence: experimental, PMID 3513164, 14171258, 5332398, 7049234, 3307782, 9376370, 19370061, 20014435, 21958132, 23969077, 27474741
7. L-homocysteine + an N5-methyl-tetrahydrofolate => L-methionine + a tetrahydrofolate-glutamate (EC 2.1.1.13; HOMOCYSMETB12-RXN)
   enzyme: cobalamin-dependent methionine synthase, encoded by metH (b4019); cofactors: cob(I)alamin, Zn2+; inhibited by nitrous oxide (irreversible), tetrahydropteroyl mono-L-glutamate, L-methionine; Km L-homocysteine 15 µM, an N5-methyl-tetrahydrofolate 35 µM, L-homocysteine 0.8 µM, an N5-methyl-tetrahydrofolate 27.8 µM; kcat an N5-methyl-tetrahydrofolate 18.8 /s; evidence: experimental, PMID 17567043, 9201956, 17924667, 9250984, 8572314, 2668277, 4154078, 2271698, 8142373, 8142374, 8652589, 8652590, 9398304. Note: The enzyme from E. coli B, which is nearly identical to that from E. coli K-12, has been purified and analyzed in [PMID 5337044, 4886251, 4886252, 3536916, 2853966].  In the course of catalysis, the methyl group is first transferred to the cobalamin cofactor, forming methylcob(III)alamin. From there, the methyl group is transferred to L-homocysteine, forming L-methionine.   Nitrous oxide is degraded by a one-electron reduction via oxidation of cob(I)alamin to cob(II)alamin [PMID 8142373], which appears to release a potent oxidant that irreversibly damages the C-terminal AdoMet-binding domain [PMID 8142374].
8. N5-methyl--tetrahydropteroyl tri-L-glutamate + L-homocysteine => L-methionine + tetrahydropteroyl tri-L-glutamate (EC 2.1.1.14; HOMOCYSMET-RXN)
   enzyme: cobalamin-independent homocysteine transmethylase, encoded by metE (b3829); cofactors: Zn2+; inhibited by 5-methyl-tetrahydropteroyl-α-glutamylglutamate, pteroyl-γ-glutamyl-γ-glutamylglutamate (competitive), tetrahydropteroyl-α-glutamylglutamate (competitive), EDTA; evidence: experimental, PMID 4904482. Note: Enzyme activity required the presence of inorganic phosphate in the reaction mixture and was stimulated by the divalent cations Mg2+ or Mn2+. Ca2+ was less effective and Ba2+ Co2+ Fe2+ and Zn2+ were not effective. Enzyme activity was nonspecifically inhibited by high ionic strength. Monoglutamate and diglutamate folate derivatives could not replace the triglutamate folate derivative as a methyl donor. Cysteine, β-mercaptoethanol, or dithiothreitol could not replace homocysteine as a methyl acceptor [PMID 4904482, 5319972].
   follows step 6
[S-adenosyl-L-methionine biosynthesis]
9. ATP + L-methionine + H2O => S-adenosyl-L-methionine + phosphate + diphosphate (EC 2.5.1.6; S-ADENMETSYN-RXN)
   enzyme: methionine adenosyltransferase, encoded by metK (b2942); cofactors: K+, Mg2+; inhibited by S-carbamylcysteine (competitive), diimidotriphosphate (competitive), PPPi (competitive), L-norleucine, AMPPNP (competitive), diphosphate (noncompetitive), UO2+, S-adenosyl-L-methionine (competitive), phosphate (noncompetitive); Km ATP 73 µM, ATP 83 µM, L-methionine 92 µM, L-methionine 110 µM, L-methionine 80 µM, ATP 100 µM; kcat L-methionine 1.5 /s, S-adenosyl-L-methionine 0.000417 /s; evidence: experimental, PMID 4577753, 6251075, 6257692, 2115868, 10757994, 12135357, 10660564, 10551856

Genes (11): thrA, lysC, metL, asd, metA, metB, malY, metC, metH, metE, metK

Identifier: MET-SAM-PWY
Pathway class: S-adenosyl-L-methionine Biosynthesis
Sub-pathways: superpathway of L-homoserine and L-methionine biosynthesis; S-adenosyl-L-methionine biosynthesis
